# 2-lysophosphatidate phosphatase
KEGG ortholog K23736
Symbol: PHM8
EC: 3.1.3.106

[Reactions catalysed]
  1-Acyl-sn-glycerol 3-phosphate + H2O <=> 1-Acylglycerol + Orthophosphate (R11527)

[Pathways]
  Glycerolipid metabolism (map00561)
  Metabolic pathways (map01100)
  Biosynthesis of secondary metabolites (map01110)

[Functional classification]
  Enzymes > 3. Hydrolases > 3.1  Acting on ester bonds > 3.1.3  Phosphoric-monoester hydrolases > 3.1.3.106  2-lysophosphatidate phosphatase

[Genes in model organisms]
  Saccharomyces cerevisiae (budding yeast): PHM8

[Cross-references]
  COG: COG1011
  GO: 0052642

[References]
  Reddy VS et al. The Saccharomyces cerevisiae PHM8 gene encodes a soluble magnesium-dependent lysophosphatidic acid phosphatase. J Biol Chem 283:8846-54 (2008) doi:10.1074/jbc.M706752200
